The Uncharacterized 9 or 10 TMS Protein (YndJ) Family (TC 9.B.227)

Transporter Classification Database family. Class 9: Incompletely Characterized Transport Systems; subclass 9.B: Putative transport proteins.

The Uncharacterized 9 or 10 TMS YndJ (YndJ) Family Nothing is known about the functions of these proteins, but many are present in the NCBI protein database as it is a large family of conserved membrane proteins. The YndJ family includes numberous proteins of about the same size and topology. One publication described work on a homologue of this family, but the function was not revealed (Joshi and McSpadden Gardener 2006).